MNXR193607: 3alpha-(17beta)-hydroxysteroid dehydrogenase (NAD(+))

Reaction: NADH + 11beta-hydroxy-5alpha-androstanedione + H(+) = 11beta-hydroxydihydrotestosterone + NAD(+)
Mass and charge balanced.
Compounds:
- NADH (MNXM10; chebi:57945), C21H27N7O14P2, charge -2, SMILES NC(=O)C1=CN([C@@H]2O[C@H](COP(=O)([O-])OP(=O)([O-])OC[C@H]3O[C@@H](N4C=NC5=C4N=CN=C5N)[C@H](O)[C@@H]3O)[C@@H](O)[C@H]2O)C=CC1
- 11beta-hydroxy-5alpha-androstanedione (MNXM1132680; metacycM:CPD-23986), C19H28O3, charge 0, SMILES C[C@]12CCC(=O)C[C@@H]1CC[C@@H]1[C@@H]2[C@@H](O)C[C@]2(C)C(=O)CC[C@@H]12
- H(+) (MNXM1; mnx:PROTON), H, charge 1, SMILES [H+]
- 11beta-hydroxydihydrotestosterone (MNXM1132681; metacycM:CPD-23987), C19H30O3, charge 0, SMILES C[C@]12CCC(=O)C[C@@H]1CC[C@@H]1[C@@H]2[C@@H](O)C[C@]2(C)[C@@H](O)CC[C@@H]12
- NAD(+) (MNXM8; chebi:57540), C21H26N7O14P2, charge -1, SMILES NC(=O)C1=CC=C[N+]([C@@H]2O[C@H](COP(=O)([O-])OP(=O)([O-])OC[C@H]3O[C@@H](N4C=NC5=C4N=CN=C5N)[C@H](O)[C@@H]3O)[C@@H](O)[C@H]2O)=C1
EC numbers: 1.1.1.239 (3alpha-(17beta)-hydroxysteroid dehydrogenase (NAD(+)))

The same reaction in each source database:
- MetaCyc RXN-22022: 11beta-hydroxydihydrotestosterone + NAD+ => 11beta-hydroxy-5alpha-androstanedione + NADH + H+
